Organism: Leptospira biflexa serovar Patoc (strain Patoc 1 / ATCC 23582 / Paris)

Member: Glycogen synthase, gene glgA (LEPBI_I2990), UniProt B0SPF1, EC 2.4.1.21
  [(1->4)-alpha-D-glucosyl](n) + ADP-alpha-D-glucose = [(1->4)-alpha-D-glucosyl](n+1) + ADP + H(+) [RHEA:18189]
  Evidence for the pathway: by sequence model

Pathway: glycogen biosynthesis (glycan biosynthesis) in Leptospira biflexa serovar Patoc (strain Patoc 1 / ATCC 23582 / Paris).
